Organism: Escherichia coli K-12
Assembly: Homotetramer

Components:
- iron(2+) (CHEBI:29033), 4 copies
- tauD (Alpha-ketoglutarate-dependent taurine dioxygenase, UniProt P37610), 4 copies

Ligands: taurine (CHEBI:15891)
EC: 1.14.11.17
Rhea reactions: RHEA:15909
PDB structures: 1otj, 1os7
Evidence: physical interaction evidence used in manual assertion (ECO:0000353); intact:EBI-8789005
References: PMID 22221834, PMID 12741810

Complex: Taurine dioxygenase complex, tetrameric
Complex Portal accession: CPX-2120
Also called: 2-aminoethanesulfonate dioxygenase; α-ketoglutarate-dependent taurine dioxygenase; taurine, 2-oxoglutarate:oxygen oxidoreductase (sulfite-forming); TauD complex

Catalyzes the conversion of taurine and alpha ketoglutarate to sulfite, aminoacetaldehyde and succinate under sulfur or cysteine starvation conditions. Expression is repressed by the presence of sulfate or cysteine.

Properties: Three TauD monomers bind one taurine molecule each with the remaining monomer remaining open. Forms a dimer of dimers. Also exists as homodimer (CPX-3190).

Gene Ontology: taurine dioxygenase complex (GO:1990205); taurine dioxygenase activity (GO:0000908); taurine catabolic process (GO:0019529); taurine binding (GO:0030977)